Decrease, Vascular integrity
Key event 2384, AOP-Wiki

Level of organisation: Tissue
Organ: blood vessel
Component: process regulation of vascular permeability (GO:0043114), action increased
Upstream events: Decrease, Adenosine triphosphate pool; Increase, Reactive oxygen species
Downstream events: Increase, Hemopericardium
Taxa (evidence): Danio rerio (high), Oryzias latipes (moderate), Homo sapiens (moderate)
Life stages: Embryo (high), Juvenile (moderate)
Sex: Unspecific

Part of:
- Peroxisome proliferator-activated receptor alpha activation leading to early life stage mortality via reduced adenosine triphosphate (AOP 612, as key event)
- Peroxisome proliferator-activated receptor alpha activation leading to early life stage mortality via increased reactive oxygen species production (AOP 613, as key event)

How it works:
A decrease in vascular integrity refers to the breakdown or functional loss of endothelial barrier properties within the vasculature. Under normal conditions, endothelial cells form a continuous, semi-permeable barrier that regulates the exchange of solutes, plasma, and cells between blood and tissue compartments.
This KE is characterized by disruption of tight and adherens junctions, cytoskeletal contraction, or endothelial cell death, resulting in increased vascular permeability, leakage of plasma constituents, and, in severe cases, hemorrhage or edema.
In fish embryos, this manifests as pericardial edema, yolk sac swelling, or intracranial hemorrhage, often preceding hemopericardium (Event 2383). Mechanistically, decreased vascular integrity arises from ATP depletion, oxidative stress, or direct mitochondrial dysfunction in endothelial cells, consistent with perturbations observed after PPARα activation.

How it is measured or detected:
In vivo (fish embryos):
-
Fluorescent tracer leakage assay (microangiography): Injection of high-molecular-weight FITC- or TexasRed-dextran into circulation followed by time-lapse imaging to quantify extravasation.
-
Quantitative metric: Extravasation index (EI = F_extravascular / F_intravascular), leakage rate constant (kₗₑₐₖ), or % fluorescence outside vessels.
-
Evans Blue / sulforhodamine B uptake: Quantitative dye extraction or imaging to measure plasma leakage.
-
Pericardial or tissue edema scoring: Morphometric assessment of pericardial area or edema volume using image analysis.
-
Hemorrhage frequency or severity index: % embryos showing localized bleeding, particularly near the heart or brain.
In vitro (endothelial models):
-
Trans-Endothelial Electrical Resistance (TEER): Measures ionic conductance across endothelial monolayers; expressed as % decrease from baseline (Ω·cm²).
-
Macromolecular permeability (Papp): Apparent permeability coefficient using fluorescent dextrans in Transwell systems.
-
Immunostaining of junctional markers: Quantification of VE-cadherin or ZO-1 continuity index (proportion of intact junction length).

Taxonomic applicability:
The KE applies broadly to vertebrates with closed circulatory systems, particularly during vascular development.
Evidence is strongest for teleost fish embryos, where vascular permeability and integrity can be directly visualized in vivo. Mechanistic conservation of endothelial junctional signaling (VE-cadherin, claudin-5, occludin) supports extrapolation to mammals, including humans.
Most sensitive life stages: embryonic and early larval.
Applicable to both sexes.